Selective Raf Inhibition in Cancer Therapy
Selective Raf Inhibition in Cancer Therapy. Vladimir Khazak, et al. Expert Opin Ther Targets. ;11(12):1587-1609. PMC2720036, F1

Components of the central activation cascade proceeding from ligand-bound EGFR through Raf to the nucleus are indicated in green or yellow boxes, connected by red arrows. Additional proteins regulating Raf are indicated in gray boxes. Additional Raf phosphorylated/regulated proteins beyond the central cascade are indicated in pink boxes: not all are shown (see text). After Ras stimulation, B-Raf heterodimerizes with c-Raf-1; mutationally activated B-Raf binds and activates C-Raf and MEK independent of Ras []. Therapeutics targeting B-Raf and c-Raf1 are the predominant topic of this review: agents targeting EGFR and MEK1 are also briefly discussed.

Text mining of the figure suggests these Homo sapiens genes: SRC, GRB2, PPA2, BRAF, BAD, BAG1, BCL2, CCND1, ELK1
